Chorismate biosynthesis in Bacteroides fragilis (strain YCH46)

Class: Metabolic intermediate biosynthesis

Sub-pathway: chorismate from D-erythrose 4-phosphate and phosphoenolpyruvate
Step 5 of 7: Shikimate kinase, gene aroK (BF0235), UniProt Q64ZU2, EC 2.7.1.71
  shikimate + ATP = 3-phosphoshikimate + ADP + H(+) [RHEA:13121]
  Cofactors: Mg(2+)
  Location: Cytoplasm
  Function: Catalyzes the specific phosphorylation of the 3-hydroxyl group of shikimic acid using ATP as a cosubstrate.
  Evidence for the pathway: by sequence model
Step 6 of 7: 3-phosphoshikimate 1-carboxyvinyltransferase, gene aroA (BF0737), UniProt Q64YD8, EC 2.5.1.19
  3-phosphoshikimate + phosphoenolpyruvate => 5-O-(1-carboxyvinyl)-3-phosphoshikimate + phosphate [RHEA:21256]
  Location: Cytoplasm
  Function: Catalyzes the transfer of the enolpyruvyl moiety of phosphoenolpyruvate (PEP) to the 5-hydroxyl of shikimate-3-phosphate (S3P) to produce enolpyruvyl shikimate-3-phosphate and inorganic phosphate.
  Evidence for the pathway: by sequence model
Step 7 of 7: Chorismate synthase, gene aroC (BF3792), UniProt Q64PP7, EC 4.2.3.5
  5-O-(1-carboxyvinyl)-3-phosphoshikimate = chorismate + phosphate [RHEA:21020]
  Cofactors: FMNH2
  Function: Catalyzes the anti-1,4-elimination of the C-3 phosphate and the C-6 proR hydrogen from 5-enolpyruvylshikimate-3-phosphate (EPSP) to yield chorismate, which is the branch point compound that serves as the starting substrate for the three terminal pathways of aromatic amino acid biosynthesis. This reaction introduces a second double bond into the aromatic ring system.
  Evidence for the pathway: by sequence model
